MNXR97639: DTDP transport via ATP antiport

Reaction: dTDP (MNXM152) [side 1] + ATP (MNXM3) [side 2] = dTDP (MNXM152) [side 2] + ATP (MNXM3) [side 1]
Mass and charge balanced. Transport between compartments.
Compounds:
- dTDP (MNXM152; chebi:58369), C10H13N2O11P2, charge -3, SMILES CC1=CN([C@H]2C[C@H](O)[C@@H](COP(=O)([O-])OP(=O)([O-])[O-])O2)C(=O)NC1=O
- ATP (MNXM3; chebi:30616), C10H12N5O13P3, charge -4, SMILES NC1=NC=NC2=C1N=CN2[C@@H]1O[C@H](COP(=O)([O-])OP(=O)([O-])OP(=O)([O-])[O-])[C@@H](O)[C@H]1O

The same reaction in each source database:
- BiGG DNDPt20m (DTDP transport via ATP antiport): ATP C10H12N5O13P3 [cytosol] + DTDP C10H13N2O11P2 [mitochondrion] = DTDP C10H13N2O11P2 [cytosol] + ATP C10H12N5O13P3 [mitochondrion]
- VMH DNDPt20m: ATP [mitochondrion] + dTDP [cytosol] => ATP [cytosol] + dTDP [mitochondrion]
